TBC1D8: pathway-derived functional interactions
Reactome functional interaction network. Organism: Homo sapiens.

TBC1D8 is acted on by [expression control] HDAC2.